ZNF585B (zinc finger protein 585B)
Signalling relations curated in SPIKE. Organism: Homo sapiens.

Interacts with: RIC8A (Y2H) [PMID 16169070]